A biochemical reaction

[Equation]
Acetyl-CoA + Carboxybiotin-carboxyl-carrier protein <=> Malonyl-CoA + Holo-[carboxylase]

[Compounds]
* Acetyl-CoA (C00024, C23H38N7O17P3S)
* Malonyl-CoA (C00083, C24H38N7O19P3S)
* Carboxybiotin-carboxyl-carrier protein (C04419, C18H26N5O6SR2)
* Holo-[carboxylase] (C06250, C17H27N5O4SR2)

[Substrate-product pairs]
* Acetyl-CoA / Malonyl-CoA (RC00040)
* Carboxybiotin-carboxyl-carrier protein / Holo-[carboxylase] (RC00253)

This reaction is carboxybiotin-carboxyl-carrier-protein:acetyl-CoA carboxytransferase.
KEGG reaction R04386

[Enzymes]
* acetyl-CoA carboxytransferase (EC 2.1.3.15)

[Orthologs]
* acetyl-CoA carboxylase carboxyl transferase subunit alpha (accA, K01962): Arabidopsis CAC3; E. coli accA
* acetyl-CoA carboxylase carboxyl transferase subunit beta (accD, K01963): Arabidopsis accD; E. coli accD
* acetyl-CoA carboxylase / biotin carboxylase 1 (ACACA, K11262): human ACACA, ACACB; budding yeast HFA1, ACC1; Arabidopsis ACC1, ACC2
* acetyl-CoA/propionyl-CoA carboxylase (K15036)
* acetyl-CoA/propionyl-CoA carboxylase carboxyl transferase subunit (accD6, K18472)

[Comment]
* the second step of two-step reaction (see R00742, R04385+R04386)
* following after R04385

[Cross-references]
* RHEA: 54731
